4-Pyridoxate (cpd00631) in ModelSEED biochemistry

formula C8H8NO4, charge -1, mass 182.0; SMILES Cc1[nH+]cc(CO)c(C(=O)[O-])c1[O-]; InChIKey HXACOUQIXZGNBF-UHFFFAOYSA-M

Synonyms: 3-hydroxy-5-(hydroxymethyl)-2-methyl-4-pyridinecarboxylate; 3-hydroxy-5-(hydroxymethyl)-2-methylisonicotinate; 3-hydroxy-5-(hydroxymethyl)-2-methylpyridine-4-carboxylate; 4-Pyridoxic acid; 4-pyridoxic acid; 4-pyridoxinate; 4-pyridoxylate

KEGG C00847; MetaCyc CPD-1112; ChEBI 30959; BiGG 4pyrdx

Formed in:
- H2O + O2 + Pyridoxal <=> 3 H+ + O2- + 4-Pyridoxate (rxn01250, EC 1.2.3.1, 1.2.3.8)
- H2O + 4-Pyridoxolactone => H+ + 4-Pyridoxate (rxn02145, EC 3.1.1.27)
- H2O + O2 + Pyridoxal => H2O2 + H+ + 4-Pyridoxate (rxn11559, EC 1.2.3.1, 1.2.3.8)
Consumed in:
- 4-Pyridoxate => 2 H+ + 5-Formyl-3-hydroxy-2-methylpyridine-4-carboxylate (rxn02146)
- NAD + 4-Pyridoxate <=> NADH + H+ + 5-Formyl-3-hydroxy-2-methylpyridine-4-carboxylate (rxn11565, EC 1.1.1.-)
- 4-Pyridoxate => 2 H+ + 5-formyl-3-hydroxy-2-methylpyidine-4-carboxylate (rxn25130)
- NAD + 4-Pyridoxate <=> NADH + H+ + 5-formyl-3-hydroxy-2-methylpyidine-4-carboxylate (rxn42455)
- 4-Pyridoxate + Acceptor <=> 5-formyl-3-hydroxy-2-methylpyidine-4-carboxylate + Donor-H2 (rxn46994, EC 1.1.99.42)
- 4-Pyridoxate + Sulfur-Acceptors <=> 2 H+ + 5-Formyl-3-hydroxy-2-methylpyridine-4-carboxylate + Donor-H2 (rxn49115)